Drug: Sutezolid (USAN/INN)
KEGG drug D10167

## Properties
  Formula: C16H20FN3O3S
  Exact mass: 353.1209
  Mol weight: 353.41

## Efficacy
  Antibacterial (tuberculostatic), Protein biosynthesis inhibitor

## Targets
  50S ribosomal subunit

## Class
  Antibacterial
  DG01789  Oxazolidinone antibiotic

## Classification
  Drug groups > Antibacterial > DG01789  Oxazolidinone antibiotic
  Antimicrobials > Antibacterials > Protein biosynthesis inhibitor > Oxazolidinone

## Comment
  Linezolid analog
  Oxazolidinones
  Treatment of tuberculosis

## Cross-references
  CAS: 168828-58-8
  PubChem: 135626885
  PDB-CCD: 9EN[PDBj]
  LigandBox: D10167
